CHMP4B (Homo sapiens): relations recorded in Comparative Toxicogenomics Database
This database curates links between chemicals and genes. Its gene-to-gene pairs are inferred by rule, often only because both genes are linked to the same chemical, so the cited papers may not show a direct effect.

CHMP4B has its expression controlled by FGF2 [PMID 37664457]; INS [PMID 28628672].
CHMP4B is affected by 3-isobutyl-1-methyl-7H-xanthine [PMID 28628672]; N(alpha)-methyl-L-tryptophan [PMID 31054353]; aflatoxin B1 [PMID 27153756]; all-trans-retinoic acid [PMID 33167477]; aristolochic acid A [PMID 33212167]; benzo[a]pyrene diol epoxide I [PMID 19150397]; bisphenol A [PMID 28628672, 31601247]; cadmium dichloride [PMID 24527689]; dexamethasone [PMID 28628672]; fulvestrant [PMID 31601247]; indometacin [PMID 28628672]; ivermectin [PMID 32959892]; perfluorooctanoic acid [PMID 26879310]; sunitinib [PMID 31533062]; valproic acid [PMID 23179753, 23527032, 25979313]; vorinostat [PMID 20543569]; zoledronic acid [PMID 20977926].